rifampicin hemiaminal = rifampicin ortho-naphthoquinone carboxamide
Rhea reaction RHEA:58704

Left side:
- rifampicin hemiaminal [rifampicin hemiaminal(2−)]: CHEBI:142729; formula C43H56N4O13, charge -2; SMILES CO[C@H]1/C=C/O[C@@]2(C)Oc3c(C)c([O-])c4c(c3C2=O)C([O-])=C(/C=N/N2CCN(C)CC2)C(O)(NC(=O)/C(C)=C\C=C\[C@H](C)[C@H](O)[C@@H](C)[C@@H](O)[C@@H](C)[C@H](OC(C)=O)[C@@H]1C)C4=O
Right side:
- rifampicin ortho-naphthoquinone carboxamide [rifampicin ortho-naphthoquinone carboxamide(2−)]: CHEBI:142730; formula C43H56N4O13, charge -2; SMILES CO[C@@H](/C=C/O[C@@]1(C)Oc2c(C)c([O-])c3c(c2C1=O)C([O-])=C(/C=N/N1CCN(C)CC1)C(=O)C3=O)[C@@H](C)[C@@H](OC(C)=O)[C@H](C)[C@H](O)[C@H](C)[C@@H](O)[C@@H](C)/C=C/C=C(/C)C(N)=O
Reaction SMILES (left to right): CO[C@H]1/C=C/O[C@@]2(C)OC3=C(C)C([O-])=C4C(=O)C(O)(NC(=O)/C(C)=C\C=C\[C@H](C)[C@H](O)[C@@H](C)[C@@H](O)[C@@H](C)[C@H](OC(C)=O)[C@@H]1C)C(/C=N/N1CCN(C)CC1)=C([O-])C4=C3C2=O>>CO[C@@H](/C=C/O[C@@]1(C)OC2=C(C)C([O-])=C3C(=O)C(=O)C(/C=N/N4CCN(C)CC4)=C([O-])C3=C2C1=O)[C@@H](C)[C@@H](OC(C)=O)[C@H](C)[C@H](O)[C@H](C)[C@@H](O)[C@@H](C)/C=C/C=C(/C)C(N)=O
Status: approved, chemically balanced.
Comment: RHEA:58704 part of RHEA:58696 RHEA:58704 part of RHEA:58712

Literature: PMID:29578336
